Operon: nucA to nin operon
Species: Bacillus subtilis 168
Database: SubtiWiki

Genes in order:
1. nucA (BSU_03430): membrane-associated nuclease
2. nin (BSU_03420): inhibitor of the DNA degrading activity of NucA

Activated by: comK
